Category: Vascular smooth muscle cells (VSMCs)
Organism: Homo sapiens
Source: UniProt tissue, tissue

Members (2):
1. DAB2IP, NR1D1